3-Sulfinopyruvate (cpd03284) in ModelSEED biochemistry

formula C3H2O5S, charge -2, mass 150.0; SMILES O=C([O-])C(=O)CS(=O)[O-]; InChIKey JXYLQEMXCAAMOL-UHFFFAOYSA-L

Synonyms: 2-oxo-3-sulfinatopropanoate; 3-Sulfinylpyruvate; 3-sulfinatopyruvate; 3-sulfinyl-pyruvate; 3-sulphinyl-pyruvate; beta-sulfinylpyruvate

KEGG C05527; MetaCyc 3-SULFINYL-PYRUVATE; ChEBI 140699; BiGG 3snpyr

Formed in:
- H2O + NAD + 3-Sulfinoalanine <=> NADH + NH3 + H+ + 3-Sulfinopyruvate (rxn01905, EC 1.4.1.-)
- 2-Oxoglutarate + 3-Sulfinoalanine <=> L-Glutamate + 3-Sulfinopyruvate (rxn01906, EC 2.6.1.1)
- 2-Oxoglutarate + 3-Sulfinoalanine <=> 3-Sulfinopyruvate + DL-Glutamate (rxn31663, EC 2.6.1.1)
Consumed in:
- 3-Sulfinopyruvate <=> Pyruvate + SO2 (rxn06801)
- H+ + 3-Sulfinopyruvate <=> Pyruvate + Sulfur dioxide (rxn11629)
- H2O + 3-Sulfinopyruvate => Pyruvate + Sulfite (rxn15497)